Possible Homo sapiens genes, matched automatically to the figure's text: WNT3, WNT7B, SMARCA4, TERT, WNT10A, WNT4, WNT1, WNT5A, WNT8B, WNT7A, WNT10B, WNT11, WNT8A, WNT16, WNT5B, WNT3A, WNT2B, WNT6, WNT9A, WNT2, WNT9B

Caption: Telomerase reverse transcriptase (TERT)'s telomere-dependent and independent functions.The telomerase is composed of an RNA component, telomerase RNA or telomerase RNA component (TERC), which serves as a template for telomeric DNA synthesis, and a catalytic subunit, TERT. TERT besides its canonical function in telomere elongation has also a role as a transcriptional modula-tor of the Wnt-β-catenin (β-cat) signalling pathway. TERT acts as a cofactor in the β-cat transcription complex; in this complex, TERT interacts with BRG1, a chromatin remodeling factor, to regulate the Wnt/β-cat signalling pathway. TERT is not only acti-vated by the Wnt/β-cat pathway, but β-cat could also be directly regulated by TERT induction, which results in maintenance of telomere length. In the mitochondria, TERT also plays a role in regulating apoptosis in-duced by oxidative damage of mitochondrial DNA (mtDNA). Oxidative stress triggers nu-clear export of TERT to the mitochondria. CEN: Centromere.
Paper: Mesenchymal stem cells-based therapy as a potential treatment in neurodegenerative disorders: is the escape from senescence an answer?. Alessandro Castorina, et al. Neural Regen Res. 2015 Jun;10(6):850-858. PMC4498333, F2
Pathway figure: Mesenchymal stem cells-based therapy as a potential treatment in neurodegenerative disorders: is the escape from senescence an answer?.
